Hypoxia‐inducible factor‐1 drives divergent immunomodulatory functions in the pathogenesis of autoimmune diseases
Hypoxia‐inducible factor‐1 drives divergent immunomodulatory functions in the pathogenesis of autoimmune diseases. S.M. Touhidul Islam, et al. Immunology. 2021 Sep;164(1):31-42. PMC8358715, F2

HIF‐1 modulates the differentiation of T cells towards pathogenic Th17/Th1 or regulatory Treg/Tr1 cells depending on cytokine milieu within the hypoxic autoinflammatory lesions. The relative abundance of IL‐6, IL‐12, TGF‐β and IL‐27 dictates the differentiation of Th17, Th1, Treg or Tr1 cells. TGF‐β induces the expression of both FOXP3 and RORγt. In the absence of IL‐6, FOXP3 antagonizes the binding of RORγt to the DNA, leading to the activation of T‐cell transcriptional programme towards Treg cells. But, in the presence of IL‐6 and low level of TGF‐β, IL‐6 pathway‐activated STAT3 induces the expression of RORγt, which forms transcriptional complex with P300, HIF‐1 and STAT3 leading to the expression of IL‐17. In the presence of IL‐27, T cells become IL‐10‐producing Tr1. IL‐27 induces the expression of AHR through the activation of STAT3 pathway. AHR together with C‐MAF induces the expression of IL‐10 and IL‐21. IL‐21 promotes the stability and growth of Tr1 through autocrine signalling. AHR together with STAT3 also induces the expression of ectonucleotidase CD39. CDC9 degrades ATP, a suppressor of Tr1, into AMP on the plasma membrane. In the presence of IL‐12, T cells become IFN‐γ‐producing Th1 cells through the activation of STAT4 pathway. Hypoxia within the inflammatory lesions leads to the accumulation of HIF‐1, also induced by IL‐6‐activated STAT3, which interacts with FOXP3 or AHR and facilitates their degradation via pVHL‐E3L‐mediated proteasomal degradation, suppressing the differentiation of Treg or Tr1 cells. HIF1 inhibits the expression of STAT4 and therefore suppresses the development of IFN‐γ‐producing Th1 cells. HIF‐1 also inhibits the expression of SOCS3, which forms a feedback inhibitory loop with STAT3 and therefore promotes the differentiation of Th17 cells by restricting the suppression of STAT3 activation. HIF‐1 also induces the expression of glycolytic enzymes, which promotes the differentiation of Th17 cells over Treg cells by facilitating the metabolic switch from oxidative phosphorylation to glycolytic pathway. HIF‐1 not only enhances but also inhibits the differentiation of Th17 by inducing the expression of iNOS, which suppresses the transcriptional activity of RORγt by NO‐mediated nitration. AHR, arylhydrocarbon receptor; AMP, adenosine monophosphate; ATP, adenosine triphosphate; CD39, cluster of differentiation 39; C‐MAF, c‐musculoaponeurotic fibrosarcoma oncogene; E3L, ubiquitin ligase 3; FOXP3, forkhead box P3; HIF‐1, hypoxia‐inducible factor‐1; IFN‐γ, interferon gamma; IL‐10, interleukin‐10; IL‐12, interleukin‐12; IL‐21, interleukin‐21; IL‐27, interleukin‐27; IL‐6, interleukin‐6; iNOS, inducible nitric oxide synthase; NO, nitric oxide; P300, P300 transcriptional coactivator protein; pVHL, von Hippel–Lindau tumour suppressor protein; RORγt, retinoic‐acid‐receptor‐related orphan nuclear receptor gamma; SOCS3, suppressor of cytokine signalling 3; STAT3, signal transducer and activator of transcription 3; STAT4, signal transducer and activator of transcription 4; TGF‐β, transforming growth factor‐beta; Th1, T‐helper 1 cells; Th17, T‐helper 17 cells; Tr1, type 1 regulatory T cells; Treg, regulatory T cells

Candidate Homo sapiens genes, from OCR of the figure and alias matching: FOXP3, AHR, STAT4
